Kinetic measurements of one enzymatic reaction
Escherichia coli: Acting on peptide bonds (peptide hydrolases) (EC 3.4), ampH (P0AD70). Source: AmpH, a bifunctional DD-endopeptidase and DD-carboxypeptidase of Escherichia coli (PMID 22001512).
  - forward direction; rate law Michaelis-Menten; recombinant; 37 °C; kcat/Km(NAcGlc-NAcMur-L-Ala-D-Glu-DAP-D-Ala-D-Ala) 15 M^-1 s^-1, Vmax 8.3e-08 ± 8e-09 mol s^-1 g^-1, concentration(NAcGlc-NAcMur-L-Ala-D-Glu-DAP-D-Ala-D-Ala) 6.3e-06 to 9.5e-05 M, kcat 0.0034 s^-1, Km(NAcGlc-NAcMur-L-Ala-D-Glu-DAP-D-Ala-D-Ala) 0.000225 ± 3.5e-05 M, concentration(unknown compound) 2.05e-06 M

Reaction: H2O + NAcGlc-NAcMur-L-Ala-D-Glu-DAP-D-Ala-D-Ala <-> D-Alanine + NAcGlc-NAcMur-L-Ala-D-Glu-DAP-D-Ala (SABIO-RK)